A lipid-related gene of Mus musculus (LIPID MAPS Proteome Database).

EC Number: 1.3.99.23
Catalytic Activity: All-trans-13,14-dihydroretinol + acceptor = all-trans-retinol + reduced acceptor. {ECO:0000269 PubMed:15358783}.
Cofactor: Name=NAD(+); Xref=ChEBI:CHEBI:57540; Evidence={ECO:0000250}; Name=NADP(+); Xref=ChEBI:CHEBI:58349; Evidence={ECO:0000250}; Name=FAD; Xref=ChEBI:CHEBI:57692; Evidence={ECO:0000250};
Function: Retinol saturase carrying out the saturation of the 13- 14 double bond of all-trans-retinol to produce all-trans-13,14- dihydroretinol. Has activity toward all-trans-retinol as substrate. Does not use all-trans-retinoic acid nor 9-cis, 11-cis or 13-cis-retinol isomers as substrates. May play a role in the metabolism of vitamin A. {ECO:0000269 PubMed:15358783}.
Induction: Up-regulated during starvation. {ECO:0000269 PubMed:18289917}.
Similarity: Belongs to the carotenoid/retinoid oxidoreductase family. CrtISO subfamily. {ECO:0000305}.
Subcellular Location: Endoplasmic reticulum membrane {ECO:0000269 PubMed:15358783}; Peripheral membrane protein {ECO:0000269 PubMed:15358783}.
Tissue Specificity: Predominantly expressed in the liver and kidney. Also expressed in intestine, white fat and brown fat. Weakly expressed in heart, skeletal muscle and testis and barely detected in the lung, brain and spleen. {ECO:0000269 PubMed:15358783, ECO:0000269 PubMed:18289917}.
KEGG pathways: Retinol metabolism
GO function: all-trans-retinol 13,14-reductase activity (IDA); oxidoreductase activity (IDA)
GO process: oxidation-reduction process (IDA); retinol metabolic process (IDA)
GO component: endoplasmic reticulum membrane (IDA); nuclear membrane (IDA); nuclear outer membrane (IDA)

This is Retsat, retinol saturase (all trans retinol 13,14 reductase) (Mus musculus).